Regulated entity: GUCY1A2-B2
Type: complex
Organism: Homo sapiens
Identifier: SIGNOR-C137
Members: GUCY1B2, GUCY1A2

Curated causal relations that act on it:
1. nitric oxide (small molecule) up-regulates the activity of GUCY1A2-B2 (complex) by chemical activation.
  Evidence (PMID 15036565; Homo sapiens): One of the most biologically relevant actions of NO is its binding to the heme moiety in the heterodimeric enzyme, soluble guanylyl cyclase (sGC). Activation of sGC by NO results in the production of the second messenger molecule, 3′,5′-cyclic guanosine monophosphate (cGMP)
2. GUCY1A2 (Guanylate cyclase soluble subunit alpha-2) is a component of GUCY1A2-B2 (complex).
  Evidence (PMID 10977868; Homo sapiens): This enzyme is a heterodimeric protein consisting of - and ²-subunits, and expression of both subunits is required for catalytic activity
3. GUCY1B2 (Putative guanylate cyclase soluble subunit beta-2) is a component of GUCY1A2-B2 (complex).
  Evidence (PMID 10977868; Homo sapiens): This enzyme is a heterodimeric protein consisting of - and ²-subunits, and expression of both subunits is required for catalytic activity